Organism: Homo sapiens
Source: CollecTRI2
Regulator class: candidate transcription cofactor
Content: signed links from curated resources and from text mining of abstracts (ExTRI2); counts in brackets are statements of an increase or a decrease

Activated targets (15):
- CASP3 (caspase 3): ExTRI2; PMID 22326285
- CNNM2 (cyclin and CBS domain divalent metal cation transport mediator 2): ExTRI2; PMID 34252449
- CSF2 (colony stimulating factor 2): ExTRI2; PMID 8186461
- CYP11B2 (cytochrome P450 family 11 subfamily B member 2): ExTRI2; PMID 37310791
- HCN2 (hyperpolarization activated cyclic nucleotide gated potassium and sodium channel 2): ExTRI2; PMID 32146488
- IFNG (interferon gamma): ExTRI2; PMID 22652401
- IL6 (interleukin 6): ExTRI2; PMID 22652401
- INS (insulin): ExTRI2; PMID 22814600
- PVALB (parvalbumin): ExTRI2; PMID 34252449
- SLC41A3 (solute carrier family 41 member 3): ExTRI2; PMID 34252449
- SLC9A1 (solute carrier family 9 member A1): ExTRI2; PMID 22984264
- TLR4 (toll like receptor 4): ExTRI2; PMID 22118374
- TNF (tumor necrosis factor): ExTRI2; PMID 22652401
- TNFSF11 (TNF superfamily member 11): ExTRI2; PMID 17884821
- TRPM6 (transient receptor potential cation channel subfamily M member 6): ExTRI2; PMID 34252449

Repressed targets (5):
- HIF1A (hypoxia inducible factor 1 subunit alpha): ExTRI2 (0 up, 2 down); PMID 21256111
- FGB (fibrinogen beta chain): ExTRI2; PMID 22031497
- BCL2 (BCL2 apoptosis regulator): ExTRI2; PMID 22326285
- TNFRSF11B (TNF receptor superfamily member 11b): ExTRI2; PMID 17884821
- VEGFA (vascular endothelial growth factor A): ExTRI2; PMID 21256111

Targets with no sign in the literature, given a positive sign by the database's default rules (2):
- CCN2 (cellular communication network factor 2): ExTRI2; PMID 30965128
- BRAF (B-Raf proto-oncogene, serine/threonine kinase): ExTRI2; PMID 33912138

Regulator: PPP3R1 (protein phosphatase 3 regulatory subunit B, alpha)
